Hydrogen sulphide synthesis
Class: enzyme

Members:
1. Cystathionine β-synthase: CBS (cystathionine beta-synthase)
2. Cystathionine γ-lyase: CTH (cystathionine gamma-lyase)
3. L-Cysteine:2-oxoglutarate aminotransferase: KYAT1 (kynurenine aminotransferase 1)
4. 3-Mercaptopyruvate sulfurtransferase: MPST (mercaptopyruvate sulfurtransferase)